PGR: pathway-derived functional interactions
Reactome functional interaction network. Organism: Homo sapiens.

PGR acts on [activation] MAPK3.
PGR acts on [catalysis, same complex, shared input] ESR1.
PGR acts on [expression control] BCL2L1, HSD17B2, IGFBP1, IHH, JUN, KLK3, MYC, NOL3, OVGP1, PAEP, VEGFA.
PGR acts on and is inhibited (-) by [activation, inhibition] CDK4, PRKAR1A, PRKAR2A, PRKAR2B.
PGR is acted on by [activation] ACTR10, ACTR1A, CAPZA1, CAPZA2, CAPZA3, CAPZB, DCTN1, DCTN2, DCTN3, DCTN4, DCTN5, DCTN6, DYNC1H1, DYNC1I1, DYNC1I2, DYNC1LI1, DYNC1LI2, DYNLL1, DYNLL2.
PGR is acted on by [catalysis] PIAS3.
PGR is functionally linked, without direction, to [same complex, shared input] FKBP4, FOXA1, GATA3, HSP90AA1, HSP90AB1, JAK2, MED1, NCOR1, NCOR2, NRIP1, PTGES3, TLE3.
PGR is functionally linked, without direction, to [same complex] EP300.
PGR is functionally linked, without direction, to [shared input] AR, NR3C1, NR3C2, SUMO1, UBE2I.